Type: protein
Organism: Homo sapiens

Targets:
- [this protein] up-regulates BMP2 (indirect). PMID 14973297, PMID 22298955
- [this protein] down-regulates the activity of PTCH1 by binding. PMID 9811851
- [this protein] down-regulates the activity of PTCH2 by binding. PMID 9811851

Regulator: IHH
Identifier: Q14623
Protein name: Indian hedgehog protein